Relations of Homo sapiens SST in Comparative Toxicogenomics Database, through Pathway Commons
This database curates links between chemicals and genes. Its gene-to-gene pairs are inferred by rule, often only because both genes are linked to the same chemical, so the cited papers may not show a direct effect.

SST catalyses a step that precedes the step catalysed by CGA [PMID 22056254, 23071612]; CGB3 [PMID 19541795, 22056254]; CGB5 [PMID 19541795, 22056254]; CGB8 [PMID 19541795, 22056254]; LHB [PMID 22056254, 23071612].
SST changes the state of ARRB2 [PMID 22056254, 25191754]; CARM1 [PMID 20360387, 22056254]; DISC1 [PMID 16293762, 22056254]; ESR1 [PMID 20360387, 22056254]; GLP1R [PMID 22056254, 25191754]; GRK2 [PMID 22056254, 25191754]; HRH2 [PMID 22056254]; INHBA [PMID 20074812, 22056254]; PDE4B [PMID 16293762, 22056254]; PRL [PMID 20074812, 22056254]; PTK2 [PMID 12826277, 22056254]; RAP1B [PMID 21693435, 22056254]; TFF1 [PMID 20360387, 22056254].
SST controls expression of INS [PMID 2563217].
SST controls production of 3',5'-cyclic AMP [PMID 22056254].
SST has its expression controlled by NOG [PMID 27188386].
SST has its state changed by ADRB2 [PMID 8102213, 16601281, 17292646]; AGT [PMID 12869368, 16601281]; CYP1A2 [PMID 1302044, 16601281, 31132250]; CYP2E1 [PMID 1302044, 16601281]; NGB [PMID 16601281, 19154338]; SOD2 [PMID 16601281, 19917352].
SST is affected by 3,3',5,5'-tetrabromobisphenol A [PMID 31326446]; 5-aza-2'-deoxycytidine [PMID 17999418]; CGP 52608 [PMID 28238834]; Lafutidine [PMID 16416222]; N-methyl-4-phenylpyridinium [PMID 24810058]; Tryptanthrine [PMID 23500671]; Zinc deficiency [PMID 18356318]; aflatoxin B1 [PMID 27153756]; all-trans-retinoic acid [PMID 16473924, 21934132]; arsenite(3-) [PMID 23974009]; belinostat [PMID 26272509]; benzo[a]pyrene [PMID 27901495]; carbamazepine [PMID 25979313]; copper(II) sulfate [PMID 19549813, 21110139]; cyclosporin A [PMID 33631201]; deguelin [PMID 33512557]; dexamethasone [PMID 25047013]; dorsomorphin [PMID 27188386]; fonofos [PMID 22847954]; hydrogen peroxide [PMID 12414654]; malathion [PMID 37047231]; menadione [PMID 12414654]; mercury dibromide [PMID 26272509, 27188386]; methylmercury chloride [PMID 28001369, 34089799]; octreotide [PMID 16601281].
SST is affected by p-chloromercuribenzoic acid [PMID 27188386]; panobinostat [PMID 26272509, 27188386]; parathion [PMID 22847954]; phenylmercury acetate [PMID 27188386]; picoxystrobin [PMID 33512557]; potassium atom [PMID 16601281]; progesterone [PMID 17404688]; rotenone [PMID 33512557]; tebufenpyrad [PMID 33512557]; terbufos [PMID 22847954]; tert-butyl hydroperoxide [PMID 12414654]; theophylline [PMID 16601281]; thifluzamide [PMID 33512557]; trichostatin A [PMID 24935251]; triclosan [PMID 30510588]; valproic acid [PMID 23179753, 25979313].
SST is in a complex with RORA; SSTR2.